Fatty acid metabolism in Plexaura homomalla (Black sea rod)

Class: Lipid metabolism

Member: Allene oxide synthase-lipoxygenase protein, UniProt O16025, EC 4.2.1.-, 1.13.11.40
  (5Z,8Z,11Z,14Z)-eicosatetraenoate + O2 => (8R)-hydroperoxy-(5Z,9E,11Z,14Z)-eicosatetraenoate [RHEA:14985] PMID:10559269, PMID:9302294
  (8R)-hydroperoxy-(5Z,9E,11Z,14Z)-eicosatetraenoate => 8,9-epoxy-(5Z,9E,11Z,14Z)-eicosatetraenoate + H2O [RHEA:51344] PMID:10559269, PMID:29909837, PMID:9302294
  (5Z,8Z,11Z,14Z,17Z)-eicosapentaenoate + O2 => (8R)-hydroperoxy-(5Z,9E,11Z,14Z,17Z)-eicosapentaenoate [RHEA:51412] PMID:10559269
  (4Z,7Z,10Z,13Z,16Z,19Z)-docosahexaenoate + O2 => 10-hydroperoxy-(4Z,7Z,11E,13Z,16Z,19Z)-docosahexaenoate [RHEA:51340] PMID:10559269
  (8Z,11Z,14Z)-eicosatrienoate + O2 => (8R)-hydroperoxy-(9E,11Z,14Z)-eicosatrienoate [RHEA:51324] PMID:10559269
  (8Z,11Z,14Z)-eicosatrienoate + O2 => 10-hydroperoxy-(8Z,11Z,14Z)-eicosatrienoate [RHEA:51328] PMID:10559269
  (8Z,11Z,14Z)-eicosatrienoate + O2 => 11-hydroperoxy-(8Z,12E,14Z)-eicosatrienoate [RHEA:51332] PMID:10559269
  Cofactors: Ca(2+), Fe cation, heme
  Regulation: Lipoxygenase activity is stimulated by calcium, sodium, lithium and potassium ions. Calcium binding promotes interaction with membranes and thus facilitates access to substrates.
  Location: Cytoplasm. Membrane; Peripheral membrane protein
  Function: Bifunctional enzyme which is responsible for allene oxide biosynthesis via a two-step reaction; first the lipoxygenase reaction that converts polyunsaturated fatty acids such as arachidonate ((5Z,8Z,11Z,14Z)-eicosatetraenoate) into a (8R)-hydroperoxide intermediate ((8R)-hydroperoxy-(5Z,9E,11Z,14Z)-eicosatetraenoate) followed by the allene oxide synthase reaction that converts the hydroperoxide intermediate ((8R)-hydroperoxy-(5Z,9E,11Z,14Z)-eicosatetraenoate) into the allene oxide (8,9-epoxy-(5Z,9E,11Z,14Z)-eicosatetraenoate) (PubMed:10559269, PubMed:9302294). Shows preference for C20 or C22 highly polyunsaturated fatty acids and no activity with C18 fatty acids in vitro (PubMed:10559269). Fatty acid allene oxides are intermediates in the formation of cyclopentenones or hydrolytic products in marine systems, most notably the prostanoid-related clavulones (PubMed:29909837).
